FIP1L1 (FIP1 like 1 (S. cerevisiae))
Signalling relations curated in SPIKE. Organism: Homo sapiens.

- Interacts with: CPSF4 (IP) [PMID 16189514]; WWOX [PMID 16055720]